Pathway figure: Etoposide, an anticancer drug involved in therapy-related secondary leukemia: Enzymes at play
Paper: Etoposide, an anticancer drug involved in therapy-related secondary leukemia: Enzymes at play. Wenchao Zhang, et al. Transl Oncol. 2021 Oct;14(10):101169. PMC8273223, F1
Text mining of the figure suggests these Homo sapiens genes: UGT1A, CYP3A4, MPO, GSTP1, GSTT1
Text mining of the figure suggests these Mus musculus genes: oh, Mpo, Gstp1, Gstt1

Caption: The main metabolic pathway of etoposide in vivo.
